Uridine Diphosphate
Macaca fascicularis, Comparative Toxicogenomics Database, MeSH D014530

Effects on cell and tissue processes:
- [Moxifloxacin inhibits the reaction [[Sodium Lactate co-treated with Pyruvates] results in increased gluconeogenesis]] which results in increased abundance of Uridine Diphosphate, in Hepatocytes, Cells, Cultured (PMID 32004540)
